Reaction: H2O + Resmethrin <-> Methylchrysanthemic acid + 5-Benzyl-3-furylmethyl alcohol (SABIO-RK)

Homo sapiens: carboxylesterase (EC 3.1.1.1).
  Resmethrin + H2O => 5-Benzyl-3-furylmethyl alcohol + Methylchrysanthemic acid; rate law Michaelis-Menten; pH 7.4, 37 °C; concentration(unknown compound) 0.5 mg/ml, concentration(Resmethrin) 5e-06 to 0.0001 M, Km(Resmethrin) 3.339e-05 ± 7.49e-06 M, Vmax 4.283e-08 ± 4e-09 mol s^-1 g^-1
Homo sapiens: carboxylesterase (EC 3.1.1.1), CES1 (P23141). Source: Hydrolytic metabolism of pyrethroids by human and other mammalian carboxylesterases (PMID 16387282).
  Resmethrin + H2O => Methylchrysanthemic acid + 5-Benzyl-3-furylmethyl alcohol; tissue liver; rate law Michaelis-Menten; recombinant; pH 7.4, 37 °C; kcat/Km(Resmethrin) 5067 M^-1 s^-1, kcat 0.034 ± 0.001667 s^-1, Km(Resmethrin) 6.72e-06 ± 1.49e-06 M, concentration(unknown compound) 0.004 to 0.1 mg/ml, concentration(Resmethrin) 5e-06 to 0.0001 M
Mus musculus: carboxylesterase (EC 3.1.1.1).
  Resmethrin + H2O => Methylchrysanthemic acid + 5-Benzyl-3-furylmethyl alcohol; rate law Michaelis-Menten; pH 7.4, 37 °C; Vmax 1.103e-07 ± 1.5e-08 mol s^-1 g^-1, Km(Resmethrin) 5.398e-05 ± 1.463e-05 M, concentration(Resmethrin) 5e-06 to 0.0001 M, concentration(unknown compound) 0.5 mg/ml
Oryctolagus cuniculus: carboxylesterase (EC 3.1.1.1).
  Resmethrin + H2O => 5-Benzyl-3-furylmethyl alcohol + Methylchrysanthemic acid; rate law Michaelis-Menten; recombinant; pH 7.4, 37 °C; kcat 0.1097 ± 0.022 s^-1, Km(Resmethrin) 2.574e-05 ± 8.44e-06 M, concentration(unknown compound) 0.004 to 0.1 mg/ml, concentration(Resmethrin) 5e-06 to 0.0001 M, kcat/Km(Resmethrin) 4267 M^-1 s^-1
Rattus norvegicus: carboxylesterase (EC 3.1.1.1).
  H2O + Resmethrin => Methylchrysanthemic acid + 5-Benzyl-3-furylmethyl alcohol; rate law Michaelis-Menten; pH 7.4, 37 °C; Km(Resmethrin) 4.66e-05 ± 1.39e-05 M, concentration(Resmethrin) 5e-06 to 0.0001 M, Vmax 7.567e-08 ± 7.333e-09 mol s^-1 g^-1, concentration(unknown compound) 0.5 mg/ml